A KEGG ortholog group

Functional classification:
KEGG Orthology (KO) > Not Included in Pathway or Brite > Unclassified: metabolism > Amino acid metabolism

This ortholog is D-proline reductase (dithiol)-stabilizing protein PrdE.
KEGG ortholog K10796
Symbol: prdE
